Pathway: formaldehyde degradation
Organism: Methylorubrum extorquens (strain DSM 6343 / CIP 106787 / DM4) (Methylobacterium extorquens)

Class: One-carbon metabolism

Sub-pathway: formate from formaldehyde (H(4)MPT route)
Step 3 of 5: Methenyltetrahydromethanopterin cyclohydrolase, gene mch (METDI2515), UniProt Q8KMJ5, EC 3.5.4.27
  5,10-methenyl-5,6,7,8-tetrahydromethanopterin + H2O = N(5)-formyl-5,6,7,8-tetrahydromethanopterin + H(+) [RHEA:19053]
  Location: Cytoplasm
